5-fluoro-5-deoxy-D-ribose-1-phosphate (cpd23544) in ModelSEED biochemistry

formula C5H8FO7P, charge -2, mass 232.0; SMILES O=P([O-])([O-])O[C@H]1O[C@H](CF)[C@@H](O)[C@H]1O; InChIKey LUQFMENCTWEBSQ-TXICZTDVSA-L

Synonyms: 5-fluoro-5-deoxy-D-ribose 1-phosphate

MetaCyc CPD-12706

Formed in:
- Phosphate + 5'-Deoxy-5'-fluoroadenosine <=> Adenine + 5-fluoro-5-deoxy-D-ribose-1-phosphate (rxn22093, EC 2.4.2.1)
Consumed in:
- 5-fluoro-5-deoxy-D-ribose-1-phosphate <=> (3R,4S)-5-fluoro-5-deoxy-d-ribulose-1-phosphate (rxn22094, EC 5.3.1.-)